ACTL7A (actin-like 7A)
Signalling relations curated in SPIKE. Organism: Homo sapiens.

Interacts with: TES (IP) [PMID 16189514]